Organism: Bacillus subtilis 168
Source: DBTBS 4.1

Genes
Genes Synonyms Direction Genome position Function COG ID
mtlA
+ 449724..451160 COG2213G
mtlD mtlB + 451618..452739 COG0246G

Operon evidence: Northern blotting (3.0 kb transcript)
Reference: Watanabe S, et al. (2003), BSORF

Promoters

No Data

Terminator

Terminator sequence Absolute position Position from stop codon Free energy [kcal/mol] Downstream of
GACCACCCGTGACACAATGTCACGGGCTTTTTTTACTATCTC
     >>>>>>>>>   <<<<<<<<<
452747..452767
8..28
-17.7
mtlD

Regulated operon: mtlAD
